AFAP1: innate immunity interactions
Curated in InnateDB. Organism: Homo sapiens.

AFAP1 interacts with POLR2F (transcriptional regulation; AFAP1 dna). chromatin immunoprecipitation assay, lymphocyte, Burkitt lymphoma cell line, PMID 23994473